EC 2.7.1.36: mevalonate kinase (BRENDA) (part 4 of 5)
Reaction: ATP + (R)-mevalonate = ADP + (R)-5-phosphomevalonate

Variants (continued):
- I56A (4.5fold increase in Km value for ATP); Homo sapiens, Rattus norvegicus [Fu 2008]
- K13A mutation in active site, decrease in luteinizing hormone receptor mRNA binding; Rattus norvegicus [Nair 2008]
- K13M (56fold decrease in activity); Rattus norvegicus [Potter 1997a]
- K272A (18% of wild-type activity); Methanocaldococcus jannaschii [Chu 2003b]
- K272R (18% of wild-type activity); Methanocaldococcus jannaschii [Chu 2003b]
- L264F (markedly decreased mevalonate kinase activity when expressed in Escherichia coli); Homo sapiens [Houten 2000]
- L265P (markedly decreased mevalonate kinase activity when expressed in Escherichia coli); Homo sapiens [Houten 2000]
- L53A (modest changes in Km and Ki values); Homo sapiens, Rattus norvegicus [Fu 2008]
- N301T (5-20% of wild-type activity); Homo sapiens [Houten 2000]
- P165L (mutation may be responsible for the hyperimmunoglobulinemia phenotype); Homo sapiens [Houten 2000]
- Q390P (mutation determined in patient with mevalonate kinase deficiency. Gene additionally has a four-base deletion c.475-478 delACTG); Homo sapiens [Lequerre 2007]
- R196L (5% of wild-type activity); Methanocaldococcus jannaschii [Chu 2003b]
- R196V (60% of wild-type activity); Methanocaldococcus jannaschii [Chu 2003b]
- R388X (modest changes in Km and Ki values); Homo sapiens, Rattus norvegicus [Fu 2008]
- S145A (37% of wild-type activity); Homo sapiens [Cho 2001]
- S146A (0.02% of wild-type activity); Homo sapiens [Cho 2001]
- S146A mutation in active site, decrease in luteinizing hormone receptor mRNA binding; Rattus norvegicus [Nair 2008]
- S146A/E193Q significant decrease in luteinizing hormone receptor mRNA binding; Rattus norvegicus [Nair 2008]
- S201A (200% of wild-type activity); Homo sapiens [Cho 2001]
- S314A mutation outside the active site, no change in luteinizing hormone receptor mRNA binding; Rattus norvegicus [Nair 2008]
- S378P/V377I/R92Q (naturally occuring mutation in the MVK gene, the mutation leads to reduced enzyme activity, which participates in the development of the hyperimmunoglobulinemia D and periodic fever syndrome, HIDS, an autosomal recessively inherited autoinflammatory disease, R92Q is a low-penetrance mutation, phenotype, overview); Homo sapiens [Hoffmann 2005]
- T104A (modest changes in Km and Ki values); Homo sapiens, Rattus norvegicus [Fu 2008]
- T104A/I196A (39fold increase in Ki value); Homo sapiens, Rattus norvegicus [Fu 2008]
- T104A/I196A/R388X (11fold increase in Km value for mevalonate); Homo sapiens, Rattus norvegicus [Fu 2008]
- T243A (39% of wild-type activity); Homo sapiens [Cho 2001]
- T243I (markedly decreased mevalonate kinase activity when expressed in Escherichia coli); Homo sapiens [Houten 2000]
- V310M (markedly decreased mevalonate kinase activity when expressed in Escherichia coli); Homo sapiens [Houten 2000]
- V377I (mutation may be responsible for the hyperimmunoglobulinemia phenotype); Homo sapiens [Houten 2000]
- V377I/I268T (mutation determined in patients with hyperimmunoglobulinemia D and periodic fever syndrome. Patients developed significant B cell cytopenia with hypogammaglobulinemia. Therapy of prednisone, azathioprine, and intravenous immunoglobulins resulted in reduced incidence and severity of febrile attacks); Homo sapiens [Sornsakrin 2008]
- V377I/R92Q (naturally occuring mutation in the MVK gene, the mutation leads to reduced enzyme activity, which participates in the development of the hyperimmunoglobulinemia D and periodic fever syndrome, HIDS, an autosomal recessively inherited autoinflammatory disease, R92Q is a low-penetrance mutation, phenotype, overview); Homo sapiens [Hoffmann 2005]
- Y149A (8fold increase in Km value for mevalonate); Homo sapiens, Rattus norvegicus [Fu 2008]

Subunits:
- TeMVK is highly active only in its tetrameric form. The secondary structure prediction for TeMVK suggested an arrangement with the N-terminal domain (residues 1-179) organized as seven beta-sheet strands and four alpha-helices, and the C-terminal domain (residues 180-329) organized as five beta-sheet strands and five alpha-helices; Trypanosoma evansi [Duarte 2018]
- the structure of GbMVK monomer contains a ribosomal protein S5 2-type (8-230), a GHMP kinase N-terminal domain (140-220), and a GHMP kinase C-terminal domain (236-390). Ile146-Ala157 is an ATP-binding conserved site; Ginkgo biloba [Chen 2017]
- x * 37000, calculated from sequence; Saccharolobus solfataricus [Nishimura 2013]
- x * 41000, deduced from nucleotide sequence; Arabidopsis thaliana [Schulte 2000b]
- x * 42000, SDS-PAGE, His-tag protein; Rattus norvegicus [Chu 2003c]
- x * 42000, about, sequence calculation; Ginkgo biloba [Chen 2017]
- x * 42500, recombinant mevalonate kinase, SDS-PAGE; Homo sapiens [Hinson 1997]
- x * 43270, calculated from amino acid sequence; Aedes aegypti [Nyati 2015]
- dimer; Rattus norvegicus, Sus scrofa, Methanocaldococcus jannaschii [Soong Lee 1983, Houten 2000]
- dimer (2 * 32200, sedimentation velocity, 10% of total enzyme); Enterococcus faecalis [Hedl 2004]
- dimer (2 * 37000, SDS-PAGE); Methanocaldococcus jannaschii [Huang 1999]
- dimer (2 * 39900, SDS-PAGE); Rattus norvegicus [Tanaka 1990]
- dimer (2 * 41500, SDS-PAGE); Catharanthus roseus [Schulte 2000a]
- dimer (2 * 41990, deduced from nucleotide sequence); Rattus norvegicus [Houten 2000]
- dimer (2 * 42000, SDS-PAGE); Rattus norvegicus, Homo sapiens [Potter 1997a, Potter 1997b]
- dimer (2 * 42000, recombinant mevalonate kinase, SDS-PAGE); Rattus norvegicus [Chu 2003a]
- dimer (2 * 52000, SDS-PAGE); Sus scrofa [Soong Lee 1983]
- dimer (the active form of TcMVK is the dimeric oligomeric form); Trypanosoma cruzi [Bahia 2017]
- homodimer (2 * 33000, SDS-PAGE); Methanosarcina mazei [Zhuang 2012]
- homodimer (2 * 33600, His-tagged protein, calculated from amino acid sequence); Methanosarcina mazei [Zhuang 2012]
- homodimer (2 * 34000, SDS-PAGE); Trypanosoma cruzi [Ferreira 2016]
- homodimer (2 * 35500, calculated from amino acid sequence); Methanosarcina mazei [Primak 2011]
- monomer (1 * 32200, sedimentation velocity, SDS-PAGE); Enterococcus faecalis [Hedl 2004]
- monomer (1 * 33000, SDS-PAGE and gel filtration); Staphylococcus aureus [Voynova 2004]
- monomer (1 * 46000, SDS-PAGE); Bacopa monnieri [Kumari 2015]
- More enzyme is involved in post-transcriptional regulation of luteinizing hormone receptor; Rattus norvegicus [Nair 2008]
- tetramer (4 * 35540, about, sequence calculation); Trypanosoma evansi [Duarte 2018]

Molecular weight:
- 101900 Da (additional bands at 19100, 23500, 45100, 73500 and 271200 Da, native PAGE); Catharanthus roseus [Schulte 2000a]
- 104000 Da (gel filtration); Sus scrofa [Soong Lee 1983]
- 104600 Da (gel filtration); Catharanthus roseus [Schulte 2000a]
- 113000 Da; Sarcophaga bullata [Goodfellow 1971]
- 32200 Da (sedimentation velocity); Enterococcus faecalis [Hedl 2004]
- 33000 Da (1 * 33000, SDS-PAGE and gel filtration); Staphylococcus aureus [Voynova 2004]
- 33000 Da (2 * 33000, SDS-PAGE); Methanosarcina mazei [Zhuang 2012]
- 33600 Da (2 * 33600, His-tagged protein, calculated from amino acid sequence); Methanosarcina mazei [Zhuang 2012]
- 33840 Da (calculated from the deduced amino acid sequence); Enterococcus faecalis [Hedl 2004]
- 34000 Da (2 * 34000, SDS-PAGE); Trypanosoma cruzi [Ferreira 2016]
- 34500 Da (gel filtration); Staphylococcus aureus [Voynova 2004]
- 35500 Da (2 * 35500, calculated from amino acid sequence); Methanosarcina mazei [Primak 2011]
- 37000 Da (2 * 37000, SDS-PAGE); Methanocaldococcus jannaschii [Huang 1999]
- 37000 Da (x * 37000, calculated from sequence); Saccharolobus solfataricus [Nishimura 2013]
- 39900 Da (2 * 39900, SDS-PAGE); Rattus norvegicus [Tanaka 1990]
- 41000 Da (x * 41000, deduced from nucleotide sequence); Arabidopsis thaliana [Schulte 2000b]
- 41500 Da (2 * 41500, SDS-PAGE); Catharanthus roseus [Schulte 2000a]
- 41990 Da (2 * 41990, deduced from nucleotide sequence); Rattus norvegicus [Houten 2000]
- 42000 Da (2 * 42000, SDS-PAGE); Rattus norvegicus, Homo sapiens [Potter 1997a, Potter 1997b]
- 42000 Da (2 * 42000, recombinant mevalonate kinase, SDS-PAGE); Rattus norvegicus [Chu 2003a]
- 42000 Da (x * 42000, SDS-PAGE, His-tag protein); Rattus norvegicus [Chu 2003c]
- 42500 Da (x * 42500, recombinant mevalonate kinase, SDS-PAGE); Homo sapiens [Hinson 1997]
- 43270 Da (x * 43270, calculated from amino acid sequence); Aedes aegypti [Nyati 2015]
- 46000 Da (1 * 46000, SDS-PAGE); Bacopa monnieri [Kumari 2015]
- 52000 Da (2 * 52000, SDS-PAGE); Sus scrofa [Soong Lee 1983]
- 64600 Da (gel filtration); Methanosarcina mazei [Zhuang 2012]
- 68000 Da (gel filtration); Methanocaldococcus jannaschii [Huang 1999]
- 71100 Da (sedimentation velocity, 10% of total enzyme); Enterococcus faecalis [Hedl 2004]
- 78000 Da (gel filtration); Homo sapiens, Methanosarcina mazei [Potter 1997b, Primak 2011]
- 83000 Da (stokes radius and partial specific volume); Rattus norvegicus [Potter 1997a]
- 84000 Da (recombinant mevalonate kinase, gel filtration); Rattus norvegicus [Chu 2003a]
- 86000 Da (gel filtration); Rattus norvegicus [Tanaka 1990]
- 94800-100000 Da (gel filtration, sucrose density gradient); Oryctolagus cuniculus [Gray 1973b]
- 96600-100000 Da (gel filtration, sucrose density gradient); Gallus gallus [Gray 1973b]
- 96600-103500 Da (gel filtration, sucrose density gradient); Saccharomyces cerevisiae [Gray 1973b]
- 97000-104000 Da (gel filtration); Phaseolus vulgaris [Gray 1973a]
- 98000 Da (gel filtration); Sus scrofa [Porter 1985]
- 98000-102000 Da (gel filtration, sucrose density gradient); Hevea brasiliensis [Gray 1973b]
- 99400-101600 Da (gel filtration, sucrose density gradient centrifugation); Phaseolus vulgaris [Gray 1973b]
- 99800-103500 Da (gel filtration, sucrose density gradient); Cucumis melo [Gray 1973b]

pH optimum:
- 10; Enterococcus faecalis [Hedl 2004]
- 6.4-6.7; Saccharomyces cerevisiae [Tchen 1958]
- 6.5-7.5; Phaseolus vulgaris [Gray 1973a]
- 7; Bacopa monnieri [Kumari 2015]
- 7 (assay at); Leishmania major [Sgraja 2007]
- 7-8 (recombinant mevalonate kinase); Rattus norvegicus [Chu 2003a]
- 7-8.5; Staphylococcus aureus [Voynova 2004]
- 7.5; Hevea brasiliensis [Williamson 1965]
- 7.5-8; Aedes aegypti [Nyati 2015]
- 7.8-8; Pinus pinaster [Suarez 1974]
- 7.9; Agave americana [Suarez 1977]
- 8-8.5; Methanocaldococcus jannaschii [Huang 1999]
- 8.9 (broad optimum between pH 7.0 and pH 10.0); Catharanthus roseus [Schulte 2000a]
- 9 (assay at); Trypanosoma evansi [Duarte 2018]

pH range:
- 5-10 (approx. 10% of maximal activity at pH 5.0, approx. 90% of maximal activity at pH 10.0); Catharanthus roseus [Schulte 2000a]
- 5-7 (at least 60% of maximal activity between pH 5.0 and 7.0); Methanocaldococcus jannaschii [Huang 1999]
- 5-9 (more than 50% of maximal activity at pH 5.0 and pH 9.0); Saccharomyces cerevisiae [Tchen 1958]
- 5.5-9 (approx. 30% of maximal activity at pH 5.5, approx. 60% of maximal activity at pH 9); Phaseolus vulgaris [Gray 1973a]
- 6-9; Staphylococcus aureus [Voynova 2004]
- 6-9 (at least 80% of maximal activity over the whole range, recombinant mevalonate kinase); Rattus norvegicus [Chu 2003a]
- 6.5-9 (approx. 40% of maximal activity at pH 6.5, approx. 70% of maximal activity at pH 9.0); Hevea brasiliensis [Williamson 1965]
- 6.5-9.5 (more than 50% activity between pH 6.5 and 9.5); Bacopa monnieri [Kumari 2015]
- 8-11; Enterococcus faecalis [Hedl 2004]

Temperature optimum:
- 30 °C; Bacopa monnieri [Kumari 2015]
- 30 °C (assay ta); Leishmania major [Sgraja 2007]
- 35 37 assay at; Oryctolagus cuniculus [Markley 1961]
- 37 °C; Enterococcus faecalis [Hedl 2004]
- 37 °C (assay at); Pinus pinaster, Trypanosoma evansi [Suarez 1974, Duarte 2018]
- 60-70 °C; Hevea brasiliensis [Williamson 1965]
- 70-75 °C; Methanocaldococcus jannaschii [Huang 1999]
- 72 °C (wild-type); Methanocaldococcus jannaschii [Chu 2007]

Temperature range:
- 25-35 °C (more than 50% activity between 25°C and 35°C); Bacopa monnieri [Kumari 2015]
- 30-45 °C; Enterococcus faecalis [Hedl 2004]
- 34 °C (wild-type, 25% of maximal activity); Methanocaldococcus jannaschii [Chu 2007]
- 37-90 °C (approx. 25% of maximal activity at 40°C and 90°C, respectively); Methanocaldococcus jannaschii [Huang 1999]

pI:
- 4.7-4.8 (isoelectric focusing); Sus scrofa [Porter 1985]
- 5.71 (sequence calculation); Ginkgo biloba [Chen 2017]
- 5.8 (calculated from amino acid sequence); Aedes aegypti [Nyati 2015]
- 6.2 (isoelectric focusing); Rattus norvegicus [Tanaka 1990]
- 7.8 (MonoP chromatography); Methanocaldococcus jannaschii [Huang 1999]
- 8.4 (calculated from amino acid sequence); Methanocaldococcus jannaschii [Huang 1999]

pH stability:
- 4.5-9 (1 h, no loss of activity); Hevea brasiliensis [Williamson 1965]
- 7-8 (the enzyme is most stable at pH 7.0-8.0 at 25°C with half-life of 27-49 h); Bacopa monnieri [Kumari 2015]

Thermal stability:
- 100 °C (50% loss of activity after 5 min); Methanocaldococcus jannaschii [Huang 1999]
- 20-30 °C (the enzyme is stable at 20-25°C for 80 min and at optimum temperature 30°C for 40 min); Bacopa monnieri [Kumari 2015]
- 37 °C (approx. 50% and 70% loss of activity after 40 min and 90 min, respectively, H20P/V377I double mutant is only slightly more temperature sensitive); Homo sapiens [Houten 2002]
- 44 °C (10 min, residual activity of wild-type 50%, of mutant A141C 85%); Rattus norvegicus [Chu 2007]
- 47 °C (10 min, residual activity of wild-type 15%, of mutant A141C 55%); Rattus norvegicus [Chu 2007]
- 50 °C (1 h, little inactivation); Hevea brasiliensis [Williamson 1965]
- 50 °C (approx. 50% and 90% loss of activity after 10 min and 30 min, respectively, H20P/V377I double mutant is only slightly more temperature sensitive); Homo sapiens [Houten 2002]
- 50 °C (rate constant for inactivation of wild-type and V377I mevalonate kinase: 0.026 and 0.031/min); Homo sapiens [Rios 2001]
- 70 °C (no loss of activity after 24 h); Methanocaldococcus jannaschii [Huang 1999]
- 80 °C (1 h, 60% loss of activity); Hevea brasiliensis [Williamson 1965]
- 83 °C (10 min, residual activity of wild-type 50%, mutants C107S and C281S 20%, mutant C107S/C281S 15%, mutants C107A and C281A 20%, mutant C107A/C281A 18%); Methanocaldococcus jannaschii [Chu 2007]
- 90 °C (50% loss of activity after 15 min); Methanocaldococcus jannaschii [Huang 1999]

Stability:
- almost complete loss of activity after dialysis against 1000 volumes of water, 2-mercaptoethanol, EDTA or glutathione; Oryctolagus cuniculus [Markley 1961]
- freezing of pure enzyme causes irreversible loss of activity; Rattus norvegicus [Tanaka 1990]
- sensitive to dialysis; Agave americana [Suarez 1977]

Storage:
- -10°C, several months, no loss of activity; Saccharomyces cerevisiae [Tchen 1958]
- -20°C, 50% loss of activity after 1 month; Oryctolagus cuniculus [Markley 1961]
- 4°C, 20 mM potassium phosphate, pH 7.5, 5% glycerol, 5 mM 2-mercaptoethanol, 1 month, no loss of activity; Rattus norvegicus [Chu 2003a]
- 4°C, 5% glycerol, 5 mM 2-mercaptoethanol, stable for more than 1 month; Rattus norvegicus [Chu 2003c]
- 5°C, stable for several months in buffer containing dithiothreitol; Agave americana [Suarez 1977]

Crystal structure:
- complex with farnesyl thiodiphosphate, 2.5 A resolution. Significant farnesyl thiodiphosphate hydrolysis occurs under crystallization conditions, this results in detection of farnesyl thiophosphate in the structure of the binary complex. Binding sites for these metabolites overlap, with the phosphate of farnesyl thiophosphate nearly superimposed on ATP's phosphate and farnesyl thiophosphate's polyisoprenoid chain overlapping ATPs adenosine moiety; Rattus norvegicus [Fu 2008]
- crystals of mevalonate kinase-MgATP complex are grown at 4°C using the sitting drop method by mixing equal volumes of an enzyme solution containing 13 mg/ml protein, 1 mM ATP and 2 mM MgCl2 and a precipitant solution containing 100 mM HEPES buffer, pH 7.5 and 17.5% polyethylene glycol 5000 monomethylester, crystals appear after 3 days, crystal structure at 2.4 A resolution; Rattus norvegicus [Fu 2002]
- free enzyme and in complex with mevalonate, 1.75 A and 1.9 A resolution, respectively. The mevalonate binds in a deep cavity lined by highly conserved residues. His25 is key for binding and for discrimination of (R)- over (S)-mevalonate, with the main chain amide interacting with the C3 hydroxyl group of (R)-mevalonate, and the side chain contributing, together with Val202 and Thr283, to the construction of a hydrophobic binding site for the C3 methyl substituent. The C5 hydroxyl, where phosphorylation occurs, points towards catalytic residues, Lys18 and Asp155; Leishmania major [Sgraja 2007]
- free enzyme, 2.5 A resolution. Modeling of complex with farnesyl thiophosphate; Homo sapiens [Fu 2008]
- hanging drop vapor diffusion method, the crystal structure is determined at 2.4 A; Methanocaldococcus jannaschii [Yang 2002]
- hanging drop vapor diffusion method, using 0.32 M MgCl2, 0.08 M bis-Tris pH 5.5, 16% (w/v) PEG 3350, at 18°C; Methanosarcina mazei [Zhuang 2012]
- in complex with diphosphomevalonate and Mg2+, diffraction to 2.5 A resolution. Diphosphomevalonate functions as a partial bisubstrate analogue and elicits a ternary-complex like form of the enzyme; Streptococcus pneumoniae [Andreassi 2007]
- purified enzyme in complex with 5-diphosphomevalonate and Mg2+ bound to the active cleft, sitting drop vapour diffusion method, 0.002 ml of 6,0 mg/ml protein in 50 mM HEPES, pH 7.5, 50 mM KCl, 1 mM DTT, 10 mM adenosine 5'-(beta,gamma-imino)triphosphate, 12 mM MgCl2, and 0.5 mM diphosphomevalonate is mixed with 0.002 ml of precipitatnt solution containing 40% v/v PEG 400, and 200 mM sodium formate, at room temperature, X-ray diffraction structure determination and anaylsis at 2.5 A resolution, single-wavelength anomalous diffraction method; Streptococcus pneumoniae [Andreassi 2007]
- purified enzyme in mevalonate-bound and 5-phosphomevalonate-bound form, hanging drop vapor diffusion method, mixing of 11 mg/ml protein in 20 mM Tris pH 7.7, 10 mM MgCl2, and 10% glycerol, with 100 mM Bis-Tris pH 5.5, 200 mM sodium potassium tartrate, and 15-25% PEG 8000 or 10000, microseeding. Seeded drops contain 0.001 ml of protein with 1 mM (R)-mevalonate, 5 mM AMPPNP, and 5 mM MgCl2, and 800 nl crystallization solution, and 200 nl of the seed stock. Diffraction-quality plate crystals grow in crystallization solutions that contain 100 mM Bis-Tris, pH 5.5, 200-300 mM sodium potassium tartrate, and 15-25% PEG 8000 or 10000, X-ray diffraction structure determination and analysis at 2.1-2.46 A resolution, molecular replacement using the structure of the apo-MmMK from Methanosarcina mazei (PDB ID 4HAC) as the search model; Methanosarcina mazei [Miller 2018]
- purified recombinant wild-type and selenomethionine-labeled enzyme as apoenzyme and in complex with (R)-mevalonate, hanging drop vapor diffusion method, 0.002 ml of 7.5 mg/ml protein in 10 mM Tris-HCl, pH 8.5, 20 mM NaCl, and 1 mM DTT, in presence of 3-25 mM adenosine 5'-(beta,gamma-imino)triphosphate, 6-50 mM (R)-mevalonate, 10 mM Mg2+, mixing with reservoir solution containing 1.15 M sodium citrate, pH 6.2, 18°C, X-ray diffraction structure determination and analysis at 1.75-1.9 A resolution, single-wavelength anomalous dispersion, molecular replacement fails; Leishmania major [Sgraja 2007]

Cloning:
- cloning of ERG12 gene; Saccharomyces cerevisiae [Schulte 2000b]
- DNA and amino acid sequence determination and analysis, sequence comparisons, recombinant expression of N-terminally His6-tagged enzyme in Escherichia coli strain BL21(DE3); Trypanosoma evansi [Duarte 2018]
- DNA and amino acid sequence determination and anaylsis, overexpression in a procyclic form of Trypanosoma brucei, and expression of His-tagged wild-type enzyme in Escherichia coli strain BL21(DE3), and of His-tagged selenomethionine-labeled enzyme in Escherichia coli strain B834; Leishmania major [Sgraja 2007]
- DNA and amino acid sequence determination and anaylsis, overexprssion in a procyclic form of Trypanosoma brucei; Trypanosoma brucei [Sgraja 2007]
- expressed as His-tag fusion protein in Escherichia coli BL21(DE3); Enterococcus faecalis [Hedl 2004]
- expressed in Escherichia coli; Aedes aegypti [Nyati 2015]
- expressed in Escherichia coli BL21 cells; Trypanosoma cruzi [Ferreira 2016]
- expressed in Escherichia coli BL21 Star (lambdaDE3) cells; Methanosarcina mazei [Primak 2011]
- expressed in Escherichia coli BL21(DE3); Staphylococcus aureus [Voynova 2004]
- expressed in Escherichia coli BL21(DE3) cells; Methanosarcina mazei, Bacopa monnieri [Zhuang 2012, Kumari 2015]
- expressed in HEK293 Flp-In and CV1 Flp-In cells; Homo sapiens [Hogenboom 2004]
- expression in 293T cell; Rattus norvegicus [Nair 2008]
- expression in Escherichia coli; Homo sapiens, Rattus norvegicus, Escherichia coli, Saccharolobus solfataricus [Hinson 1997, Potter 1997a, Fu 2008, Anthony 2008, Potter 1997b, Nishimura 2013]
- expression in Trypanosoma brucei; Leishmania major [Sgraja 2007]
- expression of His-tagged mevalonate kinase in Escherichia coli; Rattus norvegicus [Chu 2003a]
- expression of wild-type and N301T mutant mevalonate kinase in COS-7 cells; Homo sapiens [Houten 2000]
- gene MVK, DNA and amino acid sequence determination and analysis, sequence comparisons and phylogenetic analysis, expression and functional complementation of GbMVK in haploid disrupted MVK-deficient Saccharomyces cerevisiae strain DELTAerg12. Quantitative RT-PCR enzyme expression analysis; Ginkgo biloba [Chen 2017]
- gene MVK, genotyping; Homo sapiens [Glinos 2018]
- gene MVK, location on chromosome 12q24; Homo sapiens [Hoffmann 2005]
- native and mutant enzymes expressed as His-tag fusion proteins in Escherichia coli BL21(DE3); Rattus norvegicus [Chu 2003c]
- overexpression in Escherichia coli; Methanocaldococcus jannaschii [Huang 1999]
- overexpression in Escherichia coli as dual-tagged His6-GST fusion protein; Streptococcus pneumoniae [Kudoh 2009]
- recombinant expression of His-tagged enzyme in Escherichia coli strain BL21(DE3), subcloning in Escherichia coli strain DH10B; Methanosarcina mazei [Miller 2018]
- the mevalonate kinase (MVK) gene has 10 coding exons and one non-coding exon at chromosome 12q24, the MVK protein is encoded by two transcripts of MVK. Recombinant expression of the enzyme in HaCat human keratinocytes using viral vectors, quantitative reverse transcription-PCR enzyme expression analysis; Homo sapiens [Li 2020]

References:
[Tchen 1958] Tchen, T.T. Mevalonic kinase: purification and properties (1958), J. Biol. Chem., 233, 1100-1103.
[Markley 1961] Markley, K.; Smallan, E. Mevalonic kinase in rabbit liver (1961), Biochim. Biophys. Acta, 47, 327-335.
[Porter 1985] Porter, J.W. Mevalonate kinase (1985), Methods Enzymol., 110, 71-78.
[Goodfellow 1971] Goodfellow, R.D.; Barnes, F.J. Mevalonate kinase from the larva of the fleshfly, Sarcophaga bullata (1971), Insect Biochem., 1, 271-282.
[Soong Lee 1983] Soong Lee, C.; O'Sullivan, W.J. An improved purification procedure, an alternative assay and activation of mevalonate kinase by ATP (1983), Biochim. Biophys. Acta, 747, 215-224.
[Gray 1973a] Gray, J.C.; Kekwick, R.G.O. Mevalonate kinase in green leaves and etiolated cotyledons of the french bean Phaseolus vulgaris (1973), Biochem. J., 133, 335-347.
[Tanaka 1990] Tanaka, R.D.; Schafer, B.L.; Lee, L.Y.; Freudenberger, J.S.; Mosley, S.T. Purification and regulation of mevalonate kinase from rat liver (1990), J. Biol. Chem., 265, 2391-2398.
[Suarez 1977] Suarez, D.; Garcia-Peregrin, E. Properties and partial purification of mevalonate kinase from Agave americana (1977), Phytochemistry, 16, 661-665.
[Williamson 1965] Williamson, I.P.; Kekwick, R.G.O. The formation of 5-phosphomevalonate by mevalonate kinase in Hevea brasiliensis latex (1965), Biochem. J., 96, 862-871.
[Suarez 1974] Suarez, D.; Garcia-Peregrin, E.; Mayor, F. Mevalonate kinase from Pinus pinaster seedlings (1974), Phytochemistry, 13, 1059-1063.
[Gray 1973b] Gray, J.C.; Kekwick, R.G.O. An assessment of some molecular parameters of mevalonate kinase from plant and animal sources (1973), Arch. Biochem. Biophys., 159, 458-462.
[Hinson 1997] Hinson, D.D.; Chambliss, K.L.; Toth, M.J.; Tanaka, R.D.; Gibson, K.M. Post-translational regulation of mevalonate kinase by intermediates of the cholesterol and nonsterol isoprene biosynthetic pathways (1997), J. Lipid Res., 38, 2216-2223.
[Potter 1997a] Potter, D.; Wojnar, J.M.; Narasimhan, C.; Miziorko, H.M. Identification and functional characterization of an active-site lysine in mevalonate kinase (1997), J. Biol. Chem., 272, 5741-5746.
[Huang 1999] Huang, K.X.; Scott, A.I.; Bennett, G.N. Overexpression, purification, and characterization of the thermostable mevalonate kinase from Methanococcus jannaschii (1999), Protein Expr. Purif., 17, 33-40.
[Schulte 2000a] Schulte, A.E.; van der Heijden, R.; Verpoorte, R. Purification and characterization of mevalonate kinase from suspension-cultured cells of Catharanthus roseus (L.) G. Don (2000), Arch. Biochem. Biophys., 378, 287-298.
[Schulte 2000b] Schulte, A.E.; Llamas Duran, E.M.; Van der Heijden, R.; Verpoorte, R. Mevalonate kinase activity in Catharanthus roseus plants and suspension cultured cells (2000), Plant Sci., 150, 59-69.
[Houten 2000] Houten, S.M.; Wanders, R.J.; Waterham, H.R. Biochemical and genetic aspects of mevalonate kinase and its deficiency (2000), Biochim. Biophys. Acta, 1529, 19-32.
[Rios 2001] Rios, S.E.; Cho, Y.K.; Miziorko, H.M. Characterization of mevalonate kinase V377I, a mutant implicated in defective isoprenoid biosynthesis and HIDS/periodic fever syndrome (2001), Biochim. Biophys. Acta, 1531, 165-168.
[Cho 2001] Cho, Y.K.; Rios, S.E.; Kim, J.J.; Miziorko, H.M. Investigation of invariant serine/threonine residues in mevalonate kinase. Tests of the functional significance of a proposed substrate binding motif and a site implicated in human inherited disease (2001), J. Biol. Chem., 276, 12573-12578.
[Houten 2002] Houten, S.M.; Frenkel, J.; Rijkers, G.T.; Wanders, R.J.; Kuis, W.; Waterham, H.R. Temperature dependence of mutant mevalonate kinase activity as a pathogenic factor in hyper-IgD and periodic fever syndrome (2002), Hum. Mol. Genet., 11, 3115-3124.
[Fu 2002] Fu, Z.; Wang, M.; Potter, D.; Miziorko, H.M.; Kim, J.J. The structure of a binary complex between a mammalian mevalonate kinase and ATP: insights into the reaction mechanism and human inherited disease (2002), J. Biol. Chem., 277, 18134-18142.
[Chu 2003a] Chu, X.; Li, D. Cloning, expression, and purification of His-tagged rat mevalonate kinase (2003), Protein Expr. Purif., 27, 165-170.
[Chu 2003b] Chu, X.; Liu, X.; Yau, M.; Leung, Y.C.; Li, D. Expression and purification of Arg196 and Lys272 mutants of mevalonate kinase from Methanococcus jannaschii (2003), Protein Expr. Purif., 30, 210-218.
[Voynova 2004] Voynova, N.E.; Rios, S.E.; Miziorko, H.M. Staphylococcus aureus mevalonate kinase: isolation and characterization of an enzyme of the isoprenoid biosynthetic pathway (2004), J. Bacteriol., 186, 61-67.
[Hogenboom 2004] Hogenboom, S.; Tuyp, J.J.; Espeel, M.; Koster, J.; Wanders, R.J.; Waterham, H.R. Mevalonate kinase is a cytosolic enzyme in humans (2004), J. Cell Sci., 117, 631-639.
[Chu 2003c] Chu, X.; Li, D. Expression, purification, and characterization of His20 mutants of rat mevalonate kinase (2003), Protein Expr. Purif., 32, 75-82.
[Hedl 2004] Hedl, M.; Rodwell, V.W. Enterococcus faecalis mevalonate kinase (2004), Protein Sci., 13, 687-693.
[Sgraja 2007] Sgraja, T.; Smith, T.K.; Hunter, W.N. Structure, substrate recognition and reactivity of Leishmania major mevalonate kinase (2007), BMC Struct. Biol., 7, 20.
[Hoffmann 2005] Hoffmann, F.; Lohse, P.; Stojanov, S.; Shin, Y.S.; Renner, E.D.; Kery, A.; Zellerer, S.; Belohradsky, B.H. Identification of a novel mevalonate kinase gene mutation in combination with the common MVK V377I substitution and the low-penetrance TNFRSF1A R92Q mutation (2005), Eur. J. Hum. Genet., 13, 510-512.
[Andreassi 2007] Andreassi, J.L.; Bilder, P.W.; Vetting, M.W.; Roderick, S.L.; Leyh, T.S. Crystal structure of the Streptococcus pneumoniae mevalonate kinase in complex with diphosphomevalonate (2007), Protein Sci., 16, 983-989.
[Fu 2008] Fu, Z.; Voynova, N.E.; Herdendorf, T.J.; Miziorko, H.M.; Kim, J.J. Biochemical and structural basis for feedback inhibition of mevalonate kinase and isoprenoid metabolism (2008), Biochemistry, 47, 3715-3724.
[Chu 2007] Chu, X.; Yu, W.; Wu, L.; Liu, X.; Li, N.; Li, D. Effect of a disulfide bond on mevalonate kinase (2007), Biochim. Biophys. Acta, 1774, 1571-1581.
[Sornsakrin 2008] Sornsakrin, M.; Wenner, K.; Ganschow, R. B cell cytopenia in two brothers with hyper-IgD and periodic fever syndrome (2008), Eur. J. Pediatr., 168, 825-831.
[Nair 2008] Nair, A.K.; Young, M.A.; Menon, K.M. Regulation of luteinizing hormone receptor mRNA expression by mevalonate kinase - role of the catalytic center in mRNA recognition (2008), FEBS J., 275, 3397-3407.
[Anthony 2008] Anthony, J.R.; Anthony, L.C.; Nowroozi, F.; Kwon, G.; Newman, J.D.; Keasling, J.D. Optimization of the mevalonate-based isoprenoid biosynthetic pathway in Escherichia coli for production of the anti-malarial drug precursor amorpha-4,11-diene (2008), Metab. Eng., 11, 13-19.
[Lequerre 2007] Lequerre, T.; Vittecoq, O.; Pouplin, S.; Klemmer, N.; Mejjad, O.; Daragon, A.; Prieur, A.M.; Le Loet, X. Mevalonate kinase deficiency syndrome with structural damage responsive to anakinra (2007), Rheumatology, 46, 1860-1862.
[Potter 1997b] Potter, D.; Miziorko, H.M. Identification of catalytic residues in human mevalonate kinase (1997), J. Biol. Chem., 272, 25449-25454.
[Kudoh 2009] Kudoh, T.; Park, C.S.; Lefurgy, S.T.; Sun, M.; Michels, T.; Leyh, T.S.; Silverman, R.B. Mevalonate analogues as substrates of enzymes in the isoprenoid biosynthetic pathway of Streptococcus pneumoniae (2009), Bioorg. Med. Chem., 18, 1124-1134.
[Zhuang 2012] Zhuang, N.; Seo, K.H.; Chen, C.; Zhou, J.; Kim, S.W.; Lee, K.H. Crystallization and preliminary X-ray diffraction analysis of mevalonate kinase from Methanosarcina mazei (2012), Acta Crystallogr. Sect. F, 68, 1560-1563.
[Primak 2011] Primak, Y.A.; Du, M.; Miller, M.C.; Wells, D.H.; Nielsen, A.T.; Weyler, W.; Beck, Z.Q. Characterization of a feedback-resistant mevalonate kinase from the archaeon Methanosarcina mazei (2011), Appl. Environ. Microbiol., 77, 7772-7778.
[Nishimura 2013] Nishimura, H.; Azami, Y.; Miyagawa, M.; Hashimoto, C.; Yoshimura, T.; Hemmi, H. Biochemical evidence supporting the presence of the classical mevalonate pathway in the thermoacidophilic archaeon Sulfolobus solfataricus (2013), J. Biochem., 153, 415-420.
[Yang 2002] Yang, D.; Shipman, L.W.; Roessner, C.A.; Scott, A.I.; Sacchettini, J.C. Structure of the Methanococcus jannaschii mevalonate kinase, a member of the GHMP kinase superfamily (2002), J. Biol. Chem., 277, 9462-9467.
[Kumari 2015] Kumari, U.; Vishwakarma, R.K.; Sonawane, P.; Abbassi, S.; Khan, B.M. Biochemical characterization of recombinant mevalonate kinase from Bacopa monniera (2015), Int. J. Biol. Macromol., 72, 776-783.
[Nyati 2015] Nyati, P.; Rivera-Perez, C.; Noriega, F.G. Negative feedbacks by isoprenoids on a mevalonate kinase expressed in the corpora allata of mosquitoes (2015), PLoS ONE, 10, e0143107.
[Ferreira 2016] Ferreira, E.R.; Horjales, E.; Bonfim-Melo, A.; Cortez, C.; da Silva, C.V.; De Groote, M.; Sobreira, T.J.; Cruz, M.C.; Lima, F.M.; Cordero, E.M.; Yoshida, N.; da Silveira, J.F.; Mortara, R.A.; Bahia, D. Unique behavior of Trypanosoma cruzi mevalonate kinase: A conserved glycosomal enzyme involved in host cell invasion and signaling (2016), Sci. Rep., 6, 24610.
[Chen 2017] Chen, Q.; Yan, J.; Meng, X.; Xu, F.; Zhang, W.; Liao, Y.; Qu, J. Molecular cloning, characterization, and functional analysis of acetyl-CoA C-acetyltransferase and mevalonate kinase genes involved in terpene trilactone biosynthesis from Ginkgo biloba (2017), Molecules, 22, 74 .
[Li 2020] Li, M.; Min, W.; Wang, J.; Wang, L.; Li, Y.; Zhou, N.; Yang, Z.; Qian, Q. Effects of mevalonate kinase interference on cell differentiation, apoptosis, prenylation and geranylgeranylation of human keratinocytes are attenuated by farnesyl pyrophosphate or geranylgeranyl pyrophosphate (2020), Exp. Therap. Med., 19, 2861-2870 .
[Bahia 2017] Bahia, D. A new trick for a conserved enzyme Mevalonate kinase, a glycosomal enzyme, can be secreted by Trypanosoma cruzi and modulate cell invasion and signaling. Is it another moonlighting enzyme? (2017), Front. Cell. Infect. Microbiol., 7, 426 .
[Duarte 2018] Duarte, D.P.; Ferreira, E.R.; Lima, F.M.; Batista, F.; De Groote, M.; Horjales, E.; Miletti, L.C.; Bahia, D. Molecular characterization of Trypanosoma evansi mevalonate kinase (TeMVK) (2018), Front. Cell. Infect. Microbiol., 8, 223 .
[Glinos 2018] Glinos, G.; Pastar, I.; Giubellino, A.; Tomic-Canic, M.; Miteva, M.; Stone, R. Novel mevalonate kinase missense mutation in a patient with disseminated superficial actinic porokeratosis (2018), JAAD Case Rep., 4, 340-343 .
[Miller 2018] Miller, B.R.; Kung, Y. Structural insight into substrate and product binding in an archaeal mevalonate kinase (2018), PLoS ONE, 13, e0208419 .